TNFRSF10C (tumor necrosis factor receptor superfamily, member 10c, decoy without an intracellular domain)
Signalling relations curated in SPIKE. Organism: Homo sapiens.

Member of: TNFRSF10 (family); TRAILR (family)
Upstream: TNFSF10 inhibits (-) TNFRSF10C by physical interaction [Pan 1997, PMID 9082980]
Upstream: TP53 activates (+) TNFRSF10C by transcription regulation [Sheikh 1999, PMID 10435597] [Meng 2000, PMID 10933923] [Ruiz de Almod?var 2004, PMID 14623878] [Riley 2008, PMID 18431400]
Upstream: TNFSF10 activates (+) TNFRSF10C by physical interaction [Degli-Esposti 1997, PMID 9314565]
Downstream: TNFRSF10C inhibits (-) the regulation of TNFRSF10A by TNFSF10 by physical interaction, acting on TNFSF10. decoy receptor for TRAIL [MacFarlane 1997, PMID 9325248]
Downstream: TNFRSF10C inhibits (-) the regulation of TNFRSF10B by TNFSF10 by physical interaction, acting on TNFSF10 [MacFarlane 1997, PMID 9325248]
Interacts with: SLC25A6 (Y2H) [PMID 17145710]; LRSAM1 (IP) [PMID 16169070, 16713569]; RFLNB (Y2H) [PMID 16169070, 17145710]; ZHX1 (IP) [PMID 16169070, 16713569]; SLC27A6 (IP) [PMID 16169070]; APOA1 (IP) [PMID 16169070]